MBD1 (methyl-CpG binding domain protein 1)
Homo sapiens, TRRUST v2

Content: regulatory links found by sentence-based text mining and checked by hand

Repressed targets (4):
- ALOX5 (arachidonate 5-lipoxygenase): PMID 19781662
- IRF8 (interferon regulatory factor 8): PMID 19074829
- MGMT (O-6-methylguanine-DNA methyltransferase): PMID 15657354
- SETDB1 (SET domain bifurcated histone lysine methyltransferase 1): PMID 17066076, 15327775

Targets, direction not stated (2):
- IGF2 (insulin like growth factor 2): PMID 19666599
- ABCB1 (ATP binding cassette subfamily B member 1): PMID 17667922
